CBX7 (chromobox 7)
Homo sapiens, TRRUST v2

Content: regulatory links found by sentence-based text mining and checked by hand

Activated targets (1):
- CDH1 (cadherin 1): PMID 19706751

Repressed targets (1):
- CCNE1 (cyclin E1): PMID 22214847
